D-amino-acid N-acetyltransferase
EC 2.3.1.36
Class: Transferases > Acyltransferases > Transferring groups other than aminoacyl groups
Systematic name: acetyl-CoA:D-amino-acid N-acetyltransferase
Also called: D-amino acid acetyltransferase; D-amino acid-alpha-N-acetyltransferase

[Reaction]
  acetyl-CoA + a D-amino acid = CoA + an N-acetyl-D-amino acid

[Reactions in KEGG]
  Acetyl-CoA + D-Amino acid <=> CoA + N-Acetyl-D-amino acid (R02191)
  Acetyl-CoA + D-Phenylalanine <=> CoA + N-Acetyl-D-phenylalanine (R03903)

[Substrates]
  acetyl-CoA; D-amino acid

[Products]
  CoA; N-acetyl-D-amino acid

[Pathways]
  D-Amino acid metabolism (map00470)
  Metabolic pathways (map01100)

[Orthologs]
  D-amino-acid N-acetyltransferase (HPA3, K18852): budding yeast HPA3, HPA2

[History]
  EC 2.3.1.36 created 1972

[References]
  Zenk MH and Schmitt JH. [Purification and properties of acetyl-CoA: D-amino acid-alpha-N-acetyltransferase from yeast] Biochem Z 342:54-65 (1965) PMID:5847960
